Pathway figure: PI3K/AKT pathway as a key link modulates the multidrug resistance of cancers
Paper: PI3K/AKT pathway as a key link modulates the multidrug resistance of cancers. Rui Liu, et al. Cell Death Dis. 2020 Sep;11(9):797. PMC7515865, F3
Automatic matches of the figure's words to Homo sapiens gene names (unchecked): MTOR, XIAP, EIF4E, BID, BAD
Automatic matches of the figure's words to Mus musculus gene names (unchecked): ras, Mtor, Xiap, Eif4e, Bid, Bad

Caption: Note: The PI3K/AKT pathway enhances drug efflux through effective expression of ABC transporter. Aerobic glycolysis is the key energy supplier to the metabolic adaptation of cancer cells for MDR. The PI3K/AKT pathway affects tumor proliferation by regulating mTOR, GSK-3β, and NF-κB. The PI3K/AKT pathway triggers XIAP to suppress the activity of caspase-3 inhibiting apoptosis. The decrease of caspase-8 will reduce migration of Bid to mitochondria, and slim down the activation of Bax and Bim, which lead to the decrease of mitochondrial membrane permeability (MOMP) and the release of cytochrome c. Caspase-8 also regulates the expression of caspase-3 to achieve cell apoptosis. The P13K/AKT/mTOR may also underlie MDR in tumor cells through inducing dysregulation of miRNA.
